iYali: Meiosis - yeast
Organism: Yarrowia lipolytica
4 reactions and 3 genes.

- D-fructose [extracellular] + H+ [extracellular] → D-fructose [cytoplasm] + H+ [cytoplasm]. D-fructose transport, encoded by YALI0F19184g. Reaction included due to orthology and bidirectional BLAST with S. cerevisiae gene, added by getModelFromHomology
- D-galactose [extracellular] + H+ [extracellular] → D-galactose [cytoplasm] + H+ [cytoplasm]. D-galactose transport, encoded by YALI0F19184g. Reaction included due to orthology and bidirectional BLAST with S. cerevisiae gene, added by getModelFromHomology
- D-mannose [extracellular] + H+ [extracellular] → D-mannose [cytoplasm] + H+ [cytoplasm]. D-mannose transport, encoded by YALI0F19184g. Reaction included due to orthology and bidirectional BLAST with S. cerevisiae gene, added by getModelFromHomology
- D-glucose [extracellular] → D-glucose [cytoplasm]. glucose transport, encoded by YALI0A14212g or YALI0B00396g or YALI0F19184g. PMID 10618490.